A biochemical reaction

## Equation
S-Adenosyl-L-methionine + Hydrogen selenide <=> S-Adenosyl-L-homocysteine + Methaneselenol

## Compounds
* S-Adenosyl-L-methionine (C00019, C15H22N6O5S)
* S-Adenosyl-L-homocysteine (C00021, C14H20N6O5S)
* Hydrogen selenide (C01528, H2Se)
* Methaneselenol (C05703, CH4Se)

## Substrate-product pairs
* S-Adenosyl-L-methionine / S-Adenosyl-L-homocysteine (RC00003)
* Hydrogen selenide / Methaneselenol (RC03000)

## Pathways
* Selenocompound metabolism (map00450)
* Metabolic pathways (map01100)

Name of this reaction: S-adenosyl-L-methionine:hydrogen-selenide Se-methyltransferase
KEGG reaction R09371

## Enzymes
* (EC 2.1.1.-)
